Drug: Abacavir succinate (USAN)
KEGG drug D02734

Properties
  Formula: C14H18N6O. C4H6O4
  Exact mass: 404.1808
  Mol weight: 404.42

Efficacy
  Antiviral, Reverse transcriptase inhibitor

Targets
  HIV-1 reverse transcriptase

Pathways of the targets
  Viral genome structure (ko03230)
  Viral replication (ko03240)
  Viral life cycle - HIV-1 (ko03250)

Class
  Antiviral
  DG01890  Nucleoside reverse transcriptase inhibitor (NRTI)
  DG03107  Anti-HIV agent
  DG01656  HIV reverse transcriptase inhibitor

Classification
  Anatomical Therapeutic Chemical (ATC) classification > J ANTIINFECTIVES FOR SYSTEMIC USE > J05 ANTIVIRALS FOR SYSTEMIC USE > J05A DIRECT ACTING ANTIVIRALS > J05AF Nucleoside and nucleotide reverse transcriptase inhibitors > J05AF06 Abacavir
  Drug groups > Antiviral > DG01890  Nucleoside reverse transcriptase inhibitor (NRTI) > DG00660  Abacavir
  Drug groups > Antiviral > DG03107  Anti-HIV agent > DG01656  HIV reverse transcriptase inhibitor > DG00660  Abacavir
  Antimicrobials > Antivirals > Genome replication inhibitor > HIV reverse transcriptase inhibitor

Comment
  ATC code: J05AF06
  Chemical structure group: DG00660
  Product (DG00660): D00891<JP/US>
  Product (mixture): D10838<US>

Cross-references
  CAS: 168146-84-7
  PubChem: 17396901
  LigandBox: D02734
